Schematic overview of LMNA mutant pathways and MAPK3/1 (ERK1/2) initiated changes in cardiac remodeling
From gene to mechanics: a comprehensive insight into the mechanobiology of LMNA mutations in cardiomyopathy. R. J. A. Veltrop, et al. Cell Commun Signal. 2024;22(NA). PMC10976794, F3

A schematic overview of LMNA mutant pathways and MAPK3/1 (ERK1/2) initiated changes in cardiac remodeling. Altered inter- and intracellular pathways lead to cellular phenotypic differences, giving rise to typical LMNA hallmarks, such as DNA damage, impaired actin cap and alterations in mechanoresponses

Text mining of the figure suggests these Homo sapiens genes: YAP1, WWTR1, DLL1, LMNA, MAPK3, MAPK1, FHOD1, SHH, DUSP4, MTOR, AKT1, JUN
